Organism: Homo sapiens

Regulation collected from pathway and interaction resources:
1. IL16 (Pro-interleukin-16) acts on [this gene product] [CellTalkDB, Cellinker, EMBRACE, Fantom5, HPRD, Ramilowski2015, iTALK; PMID 10479680]
2. KCNIP3 (Calsenilin) inhibits [this gene product] [CA1, Cui2007, Wang; PMID 12829703]
3. Phosphorylation at Ser555 by CAMK2A [PhosphoSite]
4. Binding partners, no direction known: DLG4 [CA1, Cui2007, Wang; PMID 11723117]

Intercellular roles and location: intracellular, ion channel, peripheral, plasma membrane, transmembrane, transporter

Target: KCND1
Identifier: Q9NSA2
Protein name: A-type voltage-gated potassium channel KCND1